Venous Thrombosis
Organism: Homo sapiens
Source: DisGeNet, disease

Members (21):
1. CSF2, EPO, F13A1, F13B, F2, F3, F5, F7, F8, JAK2, KDR, LPA, MTHFR, PIGM, PLAT, PLAU, PLG, PROC, SERPINA10, SERPINC1, TFPI